MNXR111418: R07833

Reaction: acetyl-CoA + (3S)-3-hydroxybutanoyl-CoA + 4 H(+) = CoA + 3-hydroxy-5-oxohexanoyl-CoA
Mass and charge balanced.
Compounds:
- acetyl-CoA (MNXM1104266; chebi:57288), C23H34N7O17P3S, charge -4, SMILES CC(=O)SCCNC(=O)CCNC(=O)[C@H](O)C(C)(C)COP(=O)([O-])OP(=O)([O-])OC[C@H]1O[C@@H](N2C=NC3=C2N=CN=C3N)[C@H](O)[C@@H]1OP(=O)([O-])[O-]
- (3S)-3-hydroxybutanoyl-CoA (MNXM1105912; chebi:57316), C25H38N7O18P3S, charge -4, SMILES C[C@H](O)CC(=O)SCCNC(=O)CCNC(=O)[C@H](O)C(C)(C)COP(=O)([O-])OP(=O)([O-])OC[C@H]1O[C@@H](N2C=NC3=C2N=CN=C3N)[C@H](O)[C@@H]1OP(=O)([O-])[O-]
- H(+) (MNXM1; mnx:PROTON), H, charge 1, SMILES [H+]
- CoA (MNXM727276; chebi:57287), C21H32N7O16P3S, charge -4, SMILES CC(C)(COP(=O)([O-])OP(=O)([O-])OC[C@H]1O[C@@H](N2C=NC3=C2N=CN=C3N)[C@H](O)[C@@H]1OP(=O)([O-])[O-])[C@@H](O)C(=O)NCCC(=O)NCCS
- 3-hydroxy-5-oxohexanoyl-CoA (MNXM738113; chebi:20052), C27H44N7O19P3S, charge 0, SMILES CC(=O)CC(O)CC(=O)SCCNC(=O)CCNC(=O)[C@H](O)C(C)(C)COP(=O)(O)OP(=O)(O)OC[C@H]1O[C@@H](N2C=NC3=C2N=CN=C3N)[C@H](O)[C@@H]1OP(=O)(O)O
EC numbers: 2.3.1; 2.3.1.-

The same reaction in each source database:
- KEGG R07833: 3-Hydroxy-5-oxohexanoyl-CoA + CoA <=> (S)-3-Hydroxybutanoyl-CoA + Acetyl-CoA
- MetaCyc R7-RXN: 3-hydroxy-5-oxohexanoyl-CoA + coenzyme A => (S)-3-hydroxybutanoyl-CoA + acetyl-CoA
- ModelSEED rxn07624 (R07833): CoA + 3-Hydroxy-5-oxohexanoyl-CoA = Acetyl-CoA + (S)-3-Hydroxybutyryl-CoA
